LexA regulon
Lactobacillus acidophilus NCFM, RegPrecise 3

Biological process: SOS response
Effector: DNA damage
Regulator family: LexA
Regulator locus tag: LBA1280
Regulog: LexA - Lactobacillaceae
Regulator type: Transcription factor
Regulation mode: repressor
Size: 7 genes in 4 operons
Method: comparative genomics reconstruction; positions are relative to the first gene's start codon

Regulated operons:
- uvrB-uvrA. Site: GCGAAAACACGTTCGT at -87 (score 4.6). Genes: uvrB (LBA0688): Excinuclease ABC, subunit B; uvrA (LBA0689): Excinuclease ABC, subunit A.
- lexA. Site: AAGAACGCCTGTTTGA at -80 (score 4.1). Genes: lexA (LBA1280): SOS-response regulator and protease LexA, LexA family (EC 3.4.21.88).
- recA. Site: TTGAACATTAGTTTGT at -82 (score 4.2). Genes: recA (LBA0666): DNA recombinase A.
- addB-addA-dinG. Site: GCGAACAAATGATCAA at -8 (score 4.1). Genes: addB (LBA1166): ATP-dependent nuclease, subunit B; addA (LBA1165): ATP-dependent nuclease, subunit A; dinG (LBA1164): DinG family ATP-dependent helicase.
